spathulenol
Homo sapiens, Comparative Toxicogenomics Database, MeSH C013258

Interactions in context:
- [beta-thujone co-treated with linalyl acetate co-treated with sabinene co-treated with linalool co-treated with Camphor co-treated with myrcene co-treated with Eucalyptol co-treated with caryophyllene co-treated with spathulenol] results in decreased expression of ACACA mRNA (PMID 38000518)
- [beta-thujone co-treated with linalyl acetate co-treated with sabinene co-treated with linalool co-treated with Camphor co-treated with myrcene co-treated with Eucalyptol co-treated with caryophyllene co-treated with spathulenol] results in increased expression of ACACB mRNA (PMID 38000518)
- [beta-thujone co-treated with linalyl acetate co-treated with sabinene co-treated with linalool co-treated with Camphor co-treated with myrcene co-treated with Eucalyptol co-treated with caryophyllene co-treated with spathulenol] results in decreased expression of ACLY mRNA (PMID 38000518)
- [beta-thujone co-treated with linalyl acetate co-treated with sabinene co-treated with linalool co-treated with Camphor co-treated with myrcene co-treated with Eucalyptol co-treated with caryophyllene co-treated with spathulenol] results in decreased expression of ACTA2 mRNA (PMID 38000518)
- [beta-thujone co-treated with linalyl acetate co-treated with sabinene co-treated with linalool co-treated with Camphor co-treated with myrcene co-treated with Eucalyptol co-treated with caryophyllene co-treated with spathulenol] results in increased expression of AHR mRNA (PMID 38000518)
- [beta-thujone co-treated with linalyl acetate co-treated with sabinene co-treated with linalool co-treated with Camphor co-treated with myrcene co-treated with Eucalyptol co-treated with caryophyllene co-treated with spathulenol] results in increased expression of AKT1 mRNA (PMID 38000518)
- [beta-thujone co-treated with linalyl acetate co-treated with sabinene co-treated with linalool co-treated with Camphor co-treated with myrcene co-treated with Eucalyptol co-treated with caryophyllene co-treated with spathulenol] results in decreased expression of CAT mRNA (PMID 38000518)
- [beta-thujone co-treated with linalyl acetate co-treated with sabinene co-treated with linalool co-treated with Camphor co-treated with myrcene co-treated with Eucalyptol co-treated with caryophyllene co-treated with spathulenol] results in decreased expression of COL1A1 mRNA (PMID 38000518)
- [beta-thujone co-treated with linalyl acetate co-treated with sabinene co-treated with linalool co-treated with Camphor co-treated with myrcene co-treated with Eucalyptol co-treated with caryophyllene co-treated with spathulenol] results in increased expression of CPT1A mRNA (PMID 38000518)
- [beta-thujone co-treated with linalyl acetate co-treated with sabinene co-treated with linalool co-treated with Camphor co-treated with myrcene co-treated with Eucalyptol co-treated with caryophyllene co-treated with spathulenol] results in increased expression of CPT2 mRNA (PMID 38000518)
- [beta-thujone co-treated with linalyl acetate co-treated with sabinene co-treated with linalool co-treated with Camphor co-treated with myrcene co-treated with Eucalyptol co-treated with caryophyllene co-treated with spathulenol] results in increased expression of CTGF mRNA (PMID 38000518)
- [beta-thujone co-treated with linalyl acetate co-treated with sabinene co-treated with linalool co-treated with Camphor co-treated with myrcene co-treated with Eucalyptol co-treated with caryophyllene co-treated with spathulenol] results in increased expression of CYP1A1 mRNA (PMID 38000518)
- [beta-thujone co-treated with linalyl acetate co-treated with sabinene co-treated with linalool co-treated with Camphor co-treated with myrcene co-treated with Eucalyptol co-treated with caryophyllene co-treated with spathulenol] results in increased expression of DGAT1 mRNA (PMID 38000518)
- [beta-thujone co-treated with linalyl acetate co-treated with sabinene co-treated with linalool co-treated with Camphor co-treated with myrcene co-treated with Eucalyptol co-treated with caryophyllene co-treated with spathulenol] results in increased expression of FASN mRNA (PMID 38000518)
- [beta-thujone co-treated with linalyl acetate co-treated with sabinene co-treated with linalool co-treated with Camphor co-treated with myrcene co-treated with Eucalyptol co-treated with caryophyllene co-treated with spathulenol] results in increased expression of FOXO1 mRNA (PMID 38000518)
- [beta-thujone co-treated with linalyl acetate co-treated with sabinene co-treated with linalool co-treated with Camphor co-treated with myrcene co-treated with Eucalyptol co-treated with caryophyllene co-treated with spathulenol] results in increased expression of GPX1 mRNA (PMID 38000518)
- [beta-thujone co-treated with linalyl acetate co-treated with sabinene co-treated with linalool co-treated with Camphor co-treated with myrcene co-treated with Eucalyptol co-treated with caryophyllene co-treated with spathulenol] results in increased expression of GSR mRNA (PMID 38000518)
- [beta-thujone co-treated with linalyl acetate co-treated with sabinene co-treated with linalool co-treated with Camphor co-treated with myrcene co-treated with Eucalyptol co-treated with caryophyllene co-treated with spathulenol] results in increased expression of MLYCD mRNA (PMID 38000518)
- [beta-thujone co-treated with linalyl acetate co-treated with sabinene co-treated with linalool co-treated with Camphor co-treated with myrcene co-treated with Eucalyptol co-treated with caryophyllene co-treated with spathulenol] results in increased expression of NFE2L2 mRNA (PMID 38000518)
- [beta-thujone co-treated with linalyl acetate co-treated with sabinene co-treated with linalool co-treated with Camphor co-treated with myrcene co-treated with Eucalyptol co-treated with caryophyllene co-treated with spathulenol] results in increased expression of NFKB1 mRNA (PMID 38000518)
- [beta-thujone co-treated with linalyl acetate co-treated with sabinene co-treated with linalool co-treated with Camphor co-treated with myrcene co-treated with Eucalyptol co-treated with caryophyllene co-treated with spathulenol] results in increased expression of PPARA mRNA (PMID 38000518)
- [beta-thujone co-treated with linalyl acetate co-treated with sabinene co-treated with linalool co-treated with Camphor co-treated with myrcene co-treated with Eucalyptol co-treated with caryophyllene co-treated with spathulenol] results in increased expression of PTGS1 mRNA (PMID 38000518)
- [beta-thujone co-treated with linalyl acetate co-treated with sabinene co-treated with linalool co-treated with Camphor co-treated with myrcene co-treated with Eucalyptol co-treated with caryophyllene co-treated with spathulenol] results in increased expression of SNAI1 mRNA (PMID 38000518)
- [beta-thujone co-treated with linalyl acetate co-treated with sabinene co-treated with linalool co-treated with Camphor co-treated with myrcene co-treated with Eucalyptol co-treated with caryophyllene co-treated with spathulenol] results in increased expression of SOD1 mRNA (PMID 38000518)
- [beta-thujone co-treated with linalyl acetate co-treated with sabinene co-treated with linalool co-treated with Camphor co-treated with myrcene co-treated with Eucalyptol co-treated with caryophyllene co-treated with spathulenol] results in decreased expression of TGFB1 mRNA (PMID 38000518)
- [beta-thujone co-treated with linalyl acetate co-treated with sabinene co-treated with linalool co-treated with Camphor co-treated with myrcene co-treated with Eucalyptol co-treated with caryophyllene co-treated with spathulenol] results in increased expression of ZEB1 mRNA (PMID 38000518)
- [beta-thujone co-treated with linalyl acetate co-treated with sabinene co-treated with linalool co-treated with Camphor co-treated with myrcene co-treated with Eucalyptol co-treated with caryophyllene co-treated with spathulenol] results in increased expression of ZEB2 mRNA (PMID 38000518)

Effects on cell and tissue processes:
- [beta-thujone co-treated with linalyl acetate co-treated with sabinene co-treated with linalool co-treated with Camphor co-treated with myrcene co-treated with Eucalyptol co-treated with caryophyllene co-treated with spathulenol] results in increased positive regulation of actin filament depolymerization, in Liver, Hepatic Stellate Cells, Cell Line (PMID 38000518)
- [beta-thujone co-treated with linalyl acetate co-treated with sabinene co-treated with linalool co-treated with Camphor co-treated with myrcene co-treated with Eucalyptol co-treated with caryophyllene co-treated with spathulenol] results in increased positive regulation of reactive oxygen species biosynthetic process, in Liver, Hepatic Stellate Cells, Cell Line (PMID 38000518)
- [beta-thujone co-treated with linalyl acetate co-treated with sabinene co-treated with linalool co-treated with Camphor co-treated with myrcene co-treated with Eucalyptol co-treated with caryophyllene co-treated with spathulenol] results in increased positive regulation of triglyceride biosynthetic process, in Liver, Hepatic Stellate Cells, Cell Line (PMID 38000518)
